The Ca2+ dependent signaling pathway activated by PAR2
Store-operated CRAC channels regulate PAR2-activated Ca2+ signaling and cytokine production in airway epithelial cells. Amit Jairaman, et al. J Immunol. ;195(5):2122-2133. PMC4621783, FIGURE 8

Model for the Ca2+ dependent signaling pathway activated by PAR2. Activation of PAR2 receptors by serine proteases (trypsin) and peptide agonists (SLIGRL and SLIGKV) evokes phospholipase C (PLC) stimulation leading to IP3 production and ER store-release through the opening of IP3 receptors. Release of Ca2+ from intracellular stores leads to activation of STIM1 which opens CRAC channels comprised of Orai1 subunits. Ca2+ influx through CRAC channels activates calcineurin-NFAT signaling to transcriptionally induce IL-6 and IL-8 production, likely in conjunction with other pathways. CsA, Cyclosporin A; U73122, PLCβ inhibitor; BTP2 and RO2959, CRAC channel inhibitors.
